TRAPPC9: innate immunity interactions
Curated in InnateDB. Organism: Homo sapiens.

- TRAPPC9 interacts with EGR1 (physical association; TRAPPC9 dna). chromatin immunoprecipitation assay, prostate cancer cell line, PMID 19032775